# The Tentonin or TMEM150 (TMEM150) Family (TC 8.A.113)

Transporter Classification Database family. Class 8: Accessory Factors Involved in Transport; subclass 8.A: Auxiliary transport proteins.

The Tentonin or TMEM150 (TMEM150) Family Touch sensation or proprioception requires the transduction of mechanical stimuli into electrical signals by mechanoreceptors. These mechanoreceptors involve transducer channels. Although Piezo1 and 2 are mechanically activated (MA) channels with rapid inactivation, MA molecules with slow inactivation kinetics exist. TMEM150c has been reported to either be a channel protein or a Piezo channel protein modifiier. Hong et al. 2016 reported that heterologously expressed Tentonin3 (TTN3)/TMEM150C is activated by mechanical stimuli with slow inactivation kinetics. Genetic ablation of Ttn3/Tmem150c markedly reduced slowly adapting neurons in dorsal-root ganglion neurons. The MA TTN3 currents were inhibited by known blockers of mechanosensitive ion channels, and TTN3 was localized in muscle spindle afferents. Ttn3-deficient mice exhibited the loss of coordinated movements and abnormal gait. Thus, TTN3 appears to be a component of a mechanosensitive channel with a slow inactivation rate and contributes to motor coordination (Hong et al. 2016). Dubin et al. 2017 showed that if Piezo1 was deleted in mice, no such current was observed. However, Hong et al. 2017 concluded that TTN3 is a channel protein, but Anderson et al. 2018 reported functional interaction of TMEM150C with mechano-gated ion channels from different classes (Piezo2, Piezo1, and the potassium channel TREK-1). TMEM150C significantly prolongs the duration of the mechano-current produced by all three channels, decreases the apparent activation threshold in Piezo2, and induces persistent current in Piezo1. They also showed that TMEM150C is co-expressed with Piezo2 in trigeminal neurons, expanding its role beyond proprioceptors (Anderson et al. 2018). It should be noted that this controversy in not yet resolved. For example, Ojeda-Alonso et al. 2022 could not demonstrate channel activity for TMEM150, but Kang and Lee 2024 confirmed its channel activity and examined its structure. Purified TTN3 proteins incorporated into the lipid bilayer displayed spontaneous and pressure-sensitive channel currents. These MA currents were conserved across vertebrates and differ from Piezo1 in activation threshold and pharmacological responses. Deep neural network structure prediction programs coupled with mutagenetic analysis predicted a rectangular-shaped, tetrameric structure with six transmembrane helices and a pore at the inter-subunit center. The putative pore aligned with two helices of each subunit and had constriction sites whose mutations changed the MA currents (Pak et al. 2024).